Organism: Escherichia coli K-12 MG1655
EC: 3.1.3.16
Location: Cytoplasmic
General function: Involved in hydrolase activity
Specific function: Has been shown, in vitro, to act on Ser, Thr and Tyr- phosphorylated substrates

Reactions:
Water <=> Phosphate (R00164)

Metabolites:
Inorganic phosphate; Water

Gene Ontology:
Function: catalytic activity; hydrolase activity

References:
PMID 9278503, PMID 16738553, PMID 9130712

Protein: Serine/threonine-protein phosphatase 2 (pphB, b2734, UniProt P55799)